Organism: Yarrowia lipolytica CLIB122
Source: YEASTRACT+
Targets: 1 genes: 0 with DNA binding evidence, 1 with expression evidence, 0 with both
Sign: positive means that the factor raises the gene's expression

Northern blot - wt vs TF mutant (indirect evidence; PMID 17322346). Strain CXAU/A1. Condition: Cells were cultured in glycerol-containing medium and transferred to medium with glucose (incubated for 1 hour). Genes negatively regulated (1):
YALI0_E25982g

Northern blot - wt vs TF mutant (indirect evidence; PMID 17322346). Strain CXAU/A1. Condition: Cells were cultured in glycerol-containing medium and transferred to medium with n-decane (incubated for 1 hour). Genes positively regulated (1):
YALI0_E25982g

Northern blot - wt vs TF mutant (indirect evidence; PMID 17322346). Strain CXAU/A1. Condition: Cells were cultured in glycerol-containing medium and transferred to medium with n-hexadecane (incubated for 1 hour). Genes positively regulated (1):
YALI0_E25982g

Regulon: YALI0_E32417g regulon
Systematic name: YALI0_E32417g
